fasudil
Type: synthetic organic, approved drug

Targets:
- Rho associated coiled-coil containing protein kinase 1 [ROCK1] (inhibitor, inhibition; pIC50 5.5-5.6; human; PMID 21145740, 19597037)
- Rho associated coiled-coil containing protein kinase 1 [ROCK1] (inhibitor, inhibition; pKi 7.0; human; PMID 21145740)
- Rho associated coiled-coil containing protein kinase 2 [ROCK2] (inhibitor, inhibition; pKi 6.6; human; PMID 19597037)
- Rho associated coiled-coil containing protein kinase 2 [ROCK2] (inhibitor, inhibition; pIC50 5.9-5.9; human; PMID 21145740, 19597037)